MNXR203230: reaction in the MetaNetX namespace

Reaction: 1,2-epoxy-9-decene + H2O = dec-9-ene-1,2-diol
Mass and charge balanced.
Compounds:
- 1,2-epoxy-9-decene (MNXM1410638; chebi:229726), C10H18O, charge 0, SMILES C=CCCCCCCC1CO1
- H2O (WATER; mnx:WATER), H2O, charge 0, SMILES [H]O[H]
- dec-9-ene-1,2-diol (MNXM1411807; chebi:231712), C10H20O2, charge 0, SMILES C=CCCCCCCC(O)CO

The same reaction in each source database:
- Rhea 80787: 1,2-epoxy-9-decene + H2O = dec-9-ene-1,2-diol
